# SAS5 regulon

Organism: Saccharomyces cerevisiae S288c
Source: YEASTRACT+
Targets: 324 genes: 0 with DNA binding evidence, 324 with expression evidence, 0 with both
Sign: positive means that the factor raises the gene's expression

Microarray analysis - WT vs TF Deletion (indirect evidence; Reimand 2010, PMID 20385592). Strain BY4741; S288C; R1158. Condition: Standard YPD conditions Dataset ewxtracted from The Longhorn Array Database (LAD). Transcription factor gene deletion. Genes positively regulated (161):
PAU8, TPS1, MRPS9, PAU24, VBA3, PAU3, RDS1, AAD3, UME6, RTT103, YDR541C, PAU10, EDC2, UBC6, YFL068W, YFL067W, SNZ3, AAD6, CAF16, YFR006W, YFR056C, IRC7, APL6, PAU12, YHL050C,
ARG4, SBE22, NVJ1, YHR219W, PAU14, YIL174W, UBP7, MET30, BET1, PAU1, AAD10, HXT16, SOR1, YKL223W, YKL222C, SRY1, ADD66, MRP8, YKL066W, UGP1, AYT1, UBI4, PSR1, IZH3, PAU23,
REX3, SRN2, YLR177W, YLR225C, YLR252W, DCS1, NMA1, YLR345W, CIS1, VPS38, VPS33, SPP382, MAG2, PAU4, YRF1-4, YML131W, ERO1, YML053C, VPS71, SOK2, EIS1, ARP9, YMR052C-A, LAF1, HFD1,
ERG29, SIP5, YMR141C, FDO1, YMR153C-A, YMR181C, GYL1, EFR3, RNH1, DSK2, PRM15, ABZ2, TDA1, YMR324C, DDI2, SNO2, SNZ2, THI12, AAD14, LEM3, TOS6, YNL266W, NNR1, CHS1, CUZ1,
MKT1, PUB1, YNL011C, PET494, YNR068C, BSC5, HXT17, AIF1, COS10, PAU6, AAD15, BDS1, PAU20, CSS3, IMA2, HXT11, YOL150C, SMF1, YOR015W, STI1, AKR2, CKB2, TMC1, LPL1, SKI7,
SLK19, NPT1, SAS5, TRE2, MBF1, YOR300W, RRG7, MSC6, GDS1, PHR1, YOR387C, YOR389W, FEX1, PAU21, YRF1-7, FEX2, YPL278C, YPL277C, APM1, HSP82, CET1, PCL8, CBP3, TPK2, MIY2,
PET20, RLM1, MUK1, ELC1, RQC2, LSP1, ATH1, SEC8, YPR142C, YML100W-A, HXT12

Microarray analysis - WT vs TF Deletion (indirect evidence; Reimand 2010, PMID 20385592). Strain BY4741; S288C; R1158. Condition: Standard YPD conditions Dataset ewxtracted from The Longhorn Array Database (LAD). Transcription factor gene deletion. Genes negatively regulated (163):
FLO9, PHO5, RXT2, EXO84, YBR144C, YBR178W, DTR1, YBR197C, HMLALPHA1, BIK1, AGP1, KCC4, SRD1, FEN2, RBK1, MATALPHA1, TAF2, TAH1, SRB8, YDL158C, SNA4, CYK3, YDL086W, RXT3, AHK1,
YDL062W, NPC2, GPR1, YDR042C, AFR1, YDR095C, ARP10, FOB1, YDR203W, RAD9, PHM6, PMT7, OMS1, YDR341C, YDR344C, RGA2, YDR467C, PUF6, ITR1, SEC20, LCD1, LPP1, API2, APA2, KRE28,
FIT1, FDC1, SPF1, CHO1, MIG3, YER119C-A, VFA1, YER135C, DDI1, PEA2, BEM2, CHD1, AGX1, HXT10, RRT5, SAP155, YGL262W, ZRT1, KIP3, SKI8, GTS1, SUA5, MPS2, YGL074C, YGL041C,
PEX31, GID10, YGR073C, SLX9, ASK10, RSR1, NPR3, SHU1, PAL2, COX23, ORC6, NSG1, PTH1, CSS1, YIL141W, HPM1, AVT7, NEO1, YJL211C, SMT1, MPS3, REC107, POL32, EAP1, MCD4,
CTK1, YKL083W, RRP14, OAR1, BCH2, TRK2, TRZ1, VPS13, ENT4, PRP19, RIX7, YLL032C, ISA1, YLR001C, YLR041W, SHM2, BMT6, YLR232W, PDR8, PHO84, SPT5, ERB1, CTF18, MSS11, ESC1,
MRX6, BOR1, UBP10, TEP1, HPF1, TAT2, ALG6, OST3, MPC54, MCA1, YOR282W, HUT1, YPL114W, ECM23, ASA1, YPR146C, GPH1, BUD14, PKC1, MRX3, AVT5, YBL070C, SKT5, FUI1, MCM2,
ALK2, FLR1, CST26, TCM62, ZTA1, REG2, SLM4, TIM54, YKR104W, YCL075W, IMP21, YCL022C, YFL013W-A

Systematic name: YOR213C
Product: Sas5p
